# histone chaperone ASF1
KEGG ortholog K10753
Symbol: ASF1

## Functional classification
* KEGG Orthology (KO) > Brite Hierarchies > Protein families: genetic information processing > Chromosome and associated proteins
* Chromosome and associated proteins > Eukaryotic type > Nucleosome assembly factors > Histone chaperones > Other Histone chaperones and regulators

## Genes in model organisms
* Homo sapiens (human): ASF1A, ASF1B
* Mus musculus (house mouse): Asf1a, Asf1b
* Drosophila melanogaster (fruit fly): asf1
* Caenorhabditis elegans (nematode): asfl-1, unc-85
* Saccharomyces cerevisiae (budding yeast): ASF1
* Arabidopsis thaliana (thale cress): SGA2, ASF1B
* Rattus norvegicus (rat): Asf1a, Asf1b
* Danio rerio (zebrafish): asf1ba, asf1bb
* Schizosaccharomyces pombe (fission yeast): asf1
* Oryza sativa japonica (Japanese rice): 4324146, 4339550

## References
* Groth A et al. Human Asf1 regulates the flow of S phase histones during replicational stress. Mol Cell 17:301-11 (2005) PMID:15664198
* Emili A et al. Dynamic interaction of DNA damage checkpoint protein Rad53 with chromatin assembly factor Asf1. Mol Cell 7:13-20 (2001) PMID:11172707
